Urocanate hydratase (gene UROC1, UniProt Q96N76, HMDBP00914, locus 3q21.3); also called Imidazolonepropionate hydrolase, Urocanase

Organism: Homo sapiens
EC: 4.2.1.49
General function: Involved in urocanate hydratase activity
Domains: Urocanase (PF01175)

Reactions
reaction R02914 (experimental data)

Pathways
Histidine metabolism (SMP00044); Histidine metabolism (map00340); Histidinemia (SMP00191); L-histidine degradation into L-glutamate

Associated metabolites
Urocanic acid; 4-Imidazolone-5-propionic acid; NAD; 2-Ketobutyric acid; NADH; Water

Gene Ontology
Biological process: histidine catabolic process; histidine catabolic process to glutamate and formate; histidine catabolic process to glutamate and formamide
Cellular component: cytosol
Function: urocanate hydratase activity; lyase activity; catalytic activity; hydro-lyase activity; carbon-oxygen lyase activity
Molecular function: urocanate hydratase activity
Process: metabolic process; histidine catabolic process; histidine metabolic process; cellular metabolic process; histidine family amino acid metabolic process; cellular amino acid and derivative metabolic process; cellular amino acid metabolic process

References
PMID 14702039, PMID 15489334, PMID 19304569